Ortholog: mitochondrial MYO2 receptor-related protein 1
KEGG ortholog K17976
Symbol: MMR1

## Functional classification
- KEGG Orthology (KO) > Brite Hierarchies > Protein families: genetic information processing > Mitochondrial biogenesis
- Mitochondrial biogenesis > Mitochondrial quality control factors > Mitochondrial dynamics > Retention of mitochondria

## Genes in model organisms
- Saccharomyces cerevisiae (budding yeast): MMR1

## References
- Itoh T et al. Mmr1p is a mitochondrial factor for Myo2p-dependent inheritance of mitochondria in the budding yeast. EMBO J 23:2520-30 (2004) doi:10.1038/sj.emboj.7600271
